Automatic matches of the figure's words to Homo sapiens gene names (unchecked): STAT3, JAK2, LGR5

Caption: Eugenol promotes the proliferation and differentiation of ISCs by inhibiting the excessive activation of the JAK2/STAT3 signaling pathway, while also suppressing apoptosis, thereby accelerating ISCs-driven intestinal epithelial renewal
Paper: Eugenol accelerates intestinal stem cell regeneration to protect the intestinal barrier integrity through inhibiting JAK2/STAT3 signaling pathway in Salmonella enteritidis-challenged broiler chicks. Yaxue Lv, et al. J Anim Sci Biotechnol. 2025;16(NA). PMC11892138, F7
Pathway figure: Eugenol accelerates intestinal stem cell regeneration to protect the intestinal barrier integrity through inhibiting JAK2/STAT3 signaling pathway in Salmonella enteritidis-challenged broiler chicks
